Organism: Cercospora beticola (Sugarbeet leaf spot fungus)

Member: Non-reducing polyketide synthase CTB1, gene CTB1, UniProt A0A2G5IC96, EC 2.3.1.-
  6 malonyl-CoA + acetyl-CoA + 6 H(+) => nor-toralactone + 6 CO2 + 7 CoA + 2 H2O [RHEA:62892]
  Cofactors: pantetheine 4'-phosphate
  Function: Polyketide synthase; part of the gene cluster that mediates the biosynthesis of cercosporin, a light-activated, non-host-selective toxin (By similarity). The perylenequinone chromophore of cercosporin absorbs light energy to attain an electronically-activated triplet state and produces active oxygen species such as the hydroxyl radical, superoxide, hydrogen peroxide or singlet oxygen upon reaction with oxygen molecules (PubMed:11701851). These reactive oxygen species cause damage to various cellular components including lipids, proteins and nucleic acids (PubMed:11701851). The first step of cercosporin biosynthesis is performed by the polyketide synthase CTB1 which catalyzes the formation of nor-toralactone (By similarity). The starter unit acyltransferase (SAT) domain of CTB1 initiates polyketide extension by the selective utilization of acetyl-CoA, which is elongated to the heptaketide in the beta-ketoacyl synthase (KS) domain by successive condensations with six malonyl units introduced by the malonyl acyltransferase (MAT) domain. The product template (PT) domain catalyzes C4-C9 and C2-C11 aldol cyclizations and dehydrations to a trihydroxynaphthalene, which is thought to be delivered to the thioesterase (TE) domain for product release (By similarity). The bifunctional enzyme CTB3 then methylates nor-toralactone to toralactone before conducting an unusual oxidative aromatic ring opening (By similarity). The O-methyltransferase CTB2 further methylates the nascent OH-6 of the CBT3 product, blocking further oxidation at this site before the reductase CTB6 reduces the 2-oxopropyl ketone at position C7, giving naphthalene (By similarity). The FAD-dependent monooxygenase CTB5 in concert with the multicopper oxidase CTB12 are responsible for homodimerization of naphthalene with CTB7 installing the dioxepine moiety, finally producing cercosporin (By similarity). The fasciclin domain-containing protein CTB11 might act with CTB5 and CTB12 whereas the roles of CTB9 and CTB10 have still to be elucidated (By similarity).
  Evidence for the pathway: by similarity
Member: Dehydratase CTB10, gene CTB10, UniProt A0A2G5I8P4, EC 1.-.-.-
  Function: Dehydratase; part of the gene cluster that mediates the biosynthesis of cercosporin, a light-activated, non-host-selective toxin (PubMed:29844193). The perylenequinone chromophore of cercosporin absorbs light energy to attain an electronically-activated triplet state and produces active oxygen species such as the hydroxyl radical, superoxide, hydrogen peroxide or singlet oxygen upon reaction with oxygen molecules (PubMed:11701851). These reactive oxygen species cause damage to various cellular components including lipids, proteins and nucleic acids (PubMed:11701851). The first step of cercosporin biosynthesis is performed by the polyketide synthase CTB1 which catalyzes the formation of nor-toralactone (Probable). The starter unit acyltransferase (SAT) domain of CTB1 initiates polyketide extension by the selective utilization of acetyl-CoA, which is elongated to the heptaketide in the beta-ketoacyl synthase (KS) domain by successive condensations with six malonyl units introduced by the malonyl acyltransferase (MAT) domain. The product template (PT) domain catalyzes C4-C9 and C2-C11 aldol cyclizations and dehydrations to a trihydroxynaphthalene, which is thought to be delivered to the thioesterase (TE) domain for product release (Probable). The bifunctional enzyme CTB3 then methylates nor-toralactone to toralactone before conducting an unusual oxidative aromatic ring opening (Probable). The O-methyltransferase CTB2 further methylates the nascent OH-6 of the CBT3 product, blocking further oxidation at this site before the reductase CTB6 reduces the 2-oxopropyl ketone at position C7, giving naphthalene (Probable). The FAD-dependent monooxygenase CTB5 in concert with the multicopper oxidase CTB12 are responsible for homodimerization of naphthalene with CTB7 installing the dioxepine moiety, finally producing cercosporin (Probable). The fasciclin domain-containing protein CTB11 might act with CTB5 and CTB12 whereas the roles of CTB9 and CTB10 have still to be elucidated (By similarity).
  Evidence for the pathway: experimental (PMID:29844193)
Member: Fasciclin-like arabinogalactan protein CTB11, gene CTB11, UniProt A0A2G5I8H1
  Location: Membrane; Single-pass membrane protein
  Function: Fasciclin-like arabinogalactan protein; part of the gene cluster that mediates the biosynthesis of cercosporin, a light-activated, non-host-selective toxin (PubMed:29844193). The perylenequinone chromophore of cercosporin absorbs light energy to attain an electronically-activated triplet state and produces active oxygen species such as the hydroxyl radical, superoxide, hydrogen peroxide or singlet oxygen upon reaction with oxygen molecules (PubMed:11701851). These reactive oxygen species cause damage to various cellular components including lipids, proteins and nucleic acids (PubMed:11701851). The first step of cercosporin biosynthesis is performed by the polyketide synthase CTB1 which catalyzes the formation of nor-toralactone (Probable). The starter unit acyltransferase (SAT) domain of CTB1 initiates polyketide extension by the selective utilization of acetyl-CoA, which is elongated to the heptaketide in the beta-ketoacyl synthase (KS) domain by successive condensations with six malonyl units introduced by the malonyl acyltransferase (MAT) domain. The product template (PT) domain catalyzes C4-C9 and C2-C11 aldol cyclizations and dehydrations to a trihydroxynaphthalene, which is thought to be delivered to the thioesterase (TE) domain for product release (Probable). The bifunctional enzyme CTB3 then methylates nor-toralactone to toralactone before conducting an unusual oxidative aromatic ring opening (Probable). The O-methyltransferase CTB2 further methylates the nascent OH-6 of the CBT3 product, blocking further oxidation at this site before the reductase CTB6 reduces the 2-oxopropyl ketone at position C7, giving naphthalene (Probable). The FAD-dependent monooxygenase CTB5 in concert with the multicopper oxidase CTB12 are responsible for homodimerization of naphthalene with CTB7 installing the dioxepine moiety, finally producing cercosporin (Probable). The fasciclin domain-containing protein CTB11 might act with CTB5 and CTB12 whereas the roles of CTB9 and CTB10 have still to be elucidated (By similarity).
  Evidence for the pathway: experimental (PMID:29844193)
Member: Multicopper oxidase CTB12, gene CTB12, UniProt A0A2G5I8N8, EC 1.-.-.-
  Function: Multicopper oxidase; part of the gene cluster that mediates the biosynthesis of cercosporin, a light-activated, non-host-selective toxin (PubMed:29844193). The perylenequinone chromophore of cercosporin absorbs light energy to attain an electronically-activated triplet state and produces active oxygen species such as the hydroxyl radical, superoxide, hydrogen peroxide or singlet oxygen upon reaction with oxygen molecules (PubMed:11701851). These reactive oxygen species cause damage to various cellular components including lipids, proteins and nucleic acids (PubMed:11701851). The first step of cercosporin biosynthesis is performed by the polyketide synthase CTB1 which catalyzes the formation of nor-toralactone (Probable). The starter unit acyltransferase (SAT) domain of CTB1 initiates polyketide extension by the selective utilization of acetyl-CoA, which is elongated to the heptaketide in the beta-ketoacyl synthase (KS) domain by successive condensations with six malonyl units introduced by the malonyl acyltransferase (MAT) domain. The product template (PT) domain catalyzes C4-C9 and C2-C11 aldol cyclizations and dehydrations to a trihydroxynaphthalene, which is thought to be delivered to the thioesterase (TE) domain for product release (Probable). The bifunctional enzyme CTB3 then methylates nor-toralactone to toralactone before conducting an unusual oxidative aromatic ring opening (Probable). The O-methyltransferase CTB2 further methylates the nascent OH-6 of the CBT3 product, blocking further oxidation at this site before the reductase CTB6 reduces the 2-oxopropyl ketone at position C7, giving naphthalene (Probable). The FAD-dependent monooxygenase CTB5 in concert with the multicopper oxidase CTB12 are responsible for homodimerization of naphthalene with CTB7 installing the dioxepine moiety, finally producing cercosporin (Probable). The fasciclin domain-containing protein CTB11 might act with CTB5 and CTB12 whereas the roles of CTB9 and CTB10 have still to be elucidated (By similarity).
  Evidence for the pathway: experimental (PMID:29844193)
Member: O-methyltransferase CTB2, gene CTB2, UniProt A0A2G5ICZ9, EC 2.1.1.-
  Function: O-methyltransferase; part of the gene cluster that mediates the biosynthesis of cercosporin, a light-activated, non-host-selective toxin (By similarity). The perylenequinone chromophore of cercosporin absorbs light energy to attain an electronically-activated triplet state and produces active oxygen species such as the hydroxyl radical, superoxide, hydrogen peroxide or singlet oxygen upon reaction with oxygen molecules (PubMed:11701851). These reactive oxygen species cause damage to various cellular components including lipids, proteins and nucleic acids (PubMed:11701851). The first step of cercosporin biosynthesis is performed by the polyketide synthase CTB1 which catalyzes the formation of nor-toralactone (By similarity). The starter unit acyltransferase (SAT) domain of CTB1 initiates polyketide extension by the selective utilization of acetyl-CoA, which is elongated to the heptaketide in the beta-ketoacyl synthase (KS) domain by successive condensations with six malonyl units introduced by the malonyl acyltransferase (MAT) domain. The product template (PT) domain catalyzes C4-C9 and C2-C11 aldol cyclizations and dehydrations to a trihydroxynaphthalene, which is thought to be delivered to the thioesterase (TE) domain for product release (By similarity). The bifunctional enzyme CTB3 then methylates nor-toralactone to toralactone before conducting an unusual oxidative aromatic ring opening (By similarity). The O-methyltransferase CTB2 further methylates the nascent OH-6 of the CBT3 product, blocking further oxidation at this site before the reductase CTB6 reduces the 2-oxopropyl ketone at position C7, giving naphthalene (By similarity). The FAD-dependent monooxygenase CTB5 in concert with the multicopper oxidase CTB12 are responsible for homodimerization of naphthalene with CTB7 installing the dioxepine moiety, finally producing cercosporin (By similarity). The fasciclin domain-containing protein CTB11 might act with CTB5 and CTB12 whereas the roles of CTB9 and CTB10 have still to be elucidated (By similarity).
  Evidence for the pathway: by similarity
Member: Dual O-methyltransferase/FAD-dependent monooxygenase CTB3, gene CTB3, UniProt A0A2G5IC53, EC 2.1.1.-, 1.-.-.-
  nor-toralactone + S-adenosyl-L-methionine => toralactone + S-adenosyl-L-homocysteine + H(+) [RHEA:62908]
  toralactone + NADH + O2 + H(+) => 1-(3,4,5-trihydroxy-7-methoxynaphthalen-2-yl)propan-2-one + CO2 + NAD(+) [RHEA:62912]
  Function: Dual O-methyltransferase/FAD-dependent monooxygenase; part of the gene cluster that mediates the biosynthesis of cercosporin, a light-activated, non-host-selective toxin (By similarity). The perylenequinone chromophore of cercosporin absorbs light energy to attain an electronically-activated triplet state and produces active oxygen species such as the hydroxyl radical, superoxide, hydrogen peroxide or singlet oxygen upon reaction with oxygen molecules (PubMed:11701851). These reactive oxygen species cause damage to various cellular components including lipids, proteins and nucleic acids (PubMed:11701851). The first step of cercosporin biosynthesis is performed by the polyketide synthase CTB1 which catalyzes the formation of nor-toralactone (By similarity). The starter unit acyltransferase (SAT) domain of CTB1 initiates polyketide extension by the selective utilization of acetyl-CoA, which is elongated to the heptaketide in the beta-ketoacyl synthase (KS) domain by successive condensations with six malonyl units introduced by the malonyl acyltransferase (MAT) domain. The product template (PT) domain catalyzes C4-C9 and C2-C11 aldol cyclizations and dehydrations to a trihydroxynaphthalene, which is thought to be delivered to the thioesterase (TE) domain for product release (By similarity). The bifunctional enzyme CTB3 then methylates nor-toralactone to toralactone before conducting an unusual oxidative aromatic ring opening (By similarity). The O-methyltransferase CTB2 further methylates the nascent OH-6 of the CBT3 product, blocking further oxidation at this site before the reductase CTB6 reduces the 2-oxopropyl ketone at position C7, giving naphthalene (By similarity). The FAD-dependent monooxygenase CTB5 in concert with the multicopper oxidase CTB12 are responsible for homodimerization of naphthalene with CTB7 installing the dioxepine moiety, finally producing cercosporin (By similarity). The fasciclin domain-containing protein CTB11 might act with CTB5 and CTB12 whereas the roles of CTB9 and CTB10 have still to be elucidated (By similarity).
  Evidence for the pathway: by similarity
Member: FAD-dependent monooxygenase CTB5, gene CTB5, UniProt A0A2G5ICA0, EC 1.-.-.-
  Function: FAD-dependent monooxygenase; part of the gene cluster that mediates the biosynthesis of cercosporin, a light-activated, non-host-selective toxin (By similarity). The perylenequinone chromophore of cercosporin absorbs light energy to attain an electronically-activated triplet state and produces active oxygen species such as the hydroxyl radical, superoxide, hydrogen peroxide or singlet oxygen upon reaction with oxygen molecules (PubMed:11701851). These reactive oxygen species cause damage to various cellular components including lipids, proteins and nucleic acids (PubMed:11701851). The first step of cercosporin biosynthesis is performed by the polyketide synthase CTB1 which catalyzes the formation of nor-toralactone (By similarity). The starter unit acyltransferase (SAT) domain of CTB1 initiates polyketide extension by the selective utilization of acetyl-CoA, which is elongated to the heptaketide in the beta-ketoacyl synthase (KS) domain by successive condensations with six malonyl units introduced by the malonyl acyltransferase (MAT) domain. The product template (PT) domain catalyzes C4-C9 and C2-C11 aldol cyclizations and dehydrations to a trihydroxynaphthalene, which is thought to be delivered to the thioesterase (TE) domain for product release (By similarity). The bifunctional enzyme CTB3 then methylates nor-toralactone to toralactone before conducting an unusual oxidative aromatic ring opening (By similarity). The O-methyltransferase CTB2 further methylates the nascent OH-6 of the CBT3 product, blocking further oxidation at this site before the reductase CTB6 reduces the 2-oxopropyl ketone at position C7, giving naphthalene (By similarity). The FAD-dependent monooxygenase CTB5 in concert with the multicopper oxidase CTB12 are responsible for homodimerization of naphthalene with CTB7 installing the dioxepine moiety, finally producing cercosporin (By similarity). The fasciclin domain-containing protein CTB11 might act with CTB5 and CTB12 whereas the roles of CTB9 and CTB10 have still to be elucidated (By similarity).
  Evidence for the pathway: by similarity
Member: Ketoreductase CTB6, gene CTB6, UniProt A0A2G5ICG8, EC 1.-.-.-
  Function: Ketoreductase; part of the gene cluster that mediates the biosynthesis of cercosporin, a light-activated, non-host-selective toxin (By similarity). The perylenequinone chromophore of cercosporin absorbs light energy to attain an electronically-activated triplet state and produces active oxygen species such as the hydroxyl radical, superoxide, hydrogen peroxide or singlet oxygen upon reaction with oxygen molecules (PubMed:11701851). These reactive oxygen species cause damage to various cellular components including lipids, proteins and nucleic acids (PubMed:11701851). The first step of cercosporin biosynthesis is performed by the polyketide synthase CTB1 which catalyzes the formation of nor-toralactone (By similarity). The starter unit acyltransferase (SAT) domain of CTB1 initiates polyketide extension by the selective utilization of acetyl-CoA, which is elongated to the heptaketide in the beta-ketoacyl synthase (KS) domain by successive condensations with six malonyl units introduced by the malonyl acyltransferase (MAT) domain. The product template (PT) domain catalyzes C4-C9 and C2-C11 aldol cyclizations and dehydrations to a trihydroxynaphthalene, which is thought to be delivered to the thioesterase (TE) domain for product release (By similarity). The bifunctional enzyme CTB3 then methylates nor-toralactone to toralactone before conducting an unusual oxidative aromatic ring opening (By similarity). The O-methyltransferase CTB2 further methylates the nascent OH-6 of the CBT3 product, blocking further oxidation at this site before the reductase CTB6 reduces the 2-oxopropyl ketone at position C7, giving naphthalene (By similarity). The FAD-dependent monooxygenase CTB5 in concert with the multicopper oxidase CTB12 are responsible for homodimerization of naphthalene with CTB7 installing the dioxepine moiety, finally producing cercosporin (By similarity). The fasciclin domain-containing protein CTB11 might act with CTB5 and CTB12 whereas the roles of CTB9 and CTB10 have still to be elucidated (By similarity).
  Evidence for the pathway: by similarity
Member: Monooxygenase CTB7, gene CTB7, UniProt A0A2G5ICC7, EC 1.-.-.-
  Function: Monooxygenase; part of the gene cluster that mediates the biosynthesis of cercosporin, a light-activated, non-host-selective toxin (By similarity). The perylenequinone chromophore of cercosporin absorbs light energy to attain an electronically-activated triplet state and produces active oxygen species such as the hydroxyl radical, superoxide, hydrogen peroxide or singlet oxygen upon reaction with oxygen molecules (PubMed:11701851). These reactive oxygen species cause damage to various cellular components including lipids, proteins and nucleic acids (PubMed:11701851). The first step of cercosporin biosynthesis is performed by the polyketide synthase CTB1 which catalyzes the formation of nor-toralactone (By similarity). The starter unit acyltransferase (SAT) domain of CTB1 initiates polyketide extension by the selective utilization of acetyl-CoA, which is elongated to the heptaketide in the beta-ketoacyl synthase (KS) domain by successive condensations with six malonyl units introduced by the malonyl acyltransferase (MAT) domain. The product template (PT) domain catalyzes C4-C9 and C2-C11 aldol cyclizations and dehydrations to a trihydroxynaphthalene, which is thought to be delivered to the thioesterase (TE) domain for product release (By similarity). The bifunctional enzyme CTB3 then methylates nor-toralactone to toralactone before conducting an unusual oxidative aromatic ring opening (By similarity). The O-methyltransferase CTB2 further methylates the nascent OH-6 of the CBT3 product, blocking further oxidation at this site before the reductase CTB6 reduces the 2-oxopropyl ketone at position C7, giving naphthalene (By similarity). The FAD-dependent monooxygenase CTB5 in concert with the multicopper oxidase CTB12 are responsible for homodimerization of naphthalene with CTB7 installing the dioxepine moiety, finally producing cercosporin (By similarity). The fasciclin domain-containing protein CTB11 might act with CTB5 and CTB12 whereas the roles of CTB9 and CTB10 have still to be elucidated (By similarity).
  Evidence for the pathway: by similarity
Member: Hydroxylase/desaturase CTB9, gene CTB9, UniProt A0A2G5I8W0, EC 1.-.-.-
  Function: Hydroxylase/desaturase; part of the gene cluster that mediates the biosynthesis of cercosporin, a light-activated, non-host-selective toxin (PubMed:29844193). The perylenequinone chromophore of cercosporin absorbs light energy to attain an electronically-activated triplet state and produces active oxygen species such as the hydroxyl radical, superoxide, hydrogen peroxide or singlet oxygen upon reaction with oxygen molecules (PubMed:11701851). These reactive oxygen species cause damage to various cellular components including lipids, proteins and nucleic acids (PubMed:11701851). The first step of cercosporin biosynthesis is performed by the polyketide synthase CTB1 which catalyzes the formation of nor-toralactone (Probable). The starter unit acyltransferase (SAT) domain of CTB1 initiates polyketide extension by the selective utilization of acetyl-CoA, which is elongated to the heptaketide in the beta-ketoacyl synthase (KS) domain by successive condensations with six malonyl units introduced by the malonyl acyltransferase (MAT) domain. The product template (PT) domain catalyzes C4-C9 and C2-C11 aldol cyclizations and dehydrations to a trihydroxynaphthalene, which is thought to be delivered to the thioesterase (TE) domain for product release (Probable). The bifunctional enzyme CTB3 then methylates nor-toralactone to toralactone before conducting an unusual oxidative aromatic ring opening (Probable). The O-methyltransferase CTB2 further methylates the nascent OH-6 of the CBT3 product, blocking further oxidation at this site before the reductase CTB6 reduces the 2-oxopropyl ketone at position C7, giving naphthalene (Probable). The FAD-dependent monooxygenase CTB5 in concert with the multicopper oxidase CTB12 are responsible for homodimerization of naphthalene with CTB7 installing the dioxepine moiety, finally producing cercosporin (Probable). The fasciclin domain-containing protein CTB11 might act with CTB5 and CTB12 whereas the roles of CTB9 and CTB10 have still to be elucidated (By similarity).
  Evidence for the pathway: experimental (PMID:29844193)

Pathway: Mycotoxin biosynthesis in Cercospora beticola (Sugarbeet leaf spot fungus).
